Regulator: ZC3H12A (zinc finger CCCH-type containing 12A)
Species: Homo sapiens
Database: CollecTRI2
Regulator class: other regulator or complex
Content: signed links from curated resources and from text mining of abstracts (ExTRI2); counts in brackets are statements of an increase or a decrease

Activated targets (1):
- NOS2 (nitric oxide synthase 2): GOA; PMID 22739135
